miRNAs regulating the conserved pathways of aging in skeletal muscle
MicroRNAs in Skeletal Muscle Aging: Current Issues and Perspectives. Hwa Jin Jung, et al. J Gerontol A Biol Sci Med Sci. 2019 Jun;74(7):1008-1014. PMC6580686, F1

miRNAs regulating the conserved pathways of aging in skeletal muscle. During aging, TNF-β signaling pathway is excessively activated in skeletal muscle. miR-26a, miR-675, miR-146b, and miR-431 inhibit the TNF-β signaling pathway and improve the regeneration of aged skeletal muscle. In contrast, growth factors such as insulin-like growth factor-1 (IGF-1) and cell cycle regulators such as CDK6 are downregulated during the aging process of skeletal muscle. miR-29, miR-125b, miR-143-3p, and let-7 inhibit myogenesis by targeting those factors. Two well-known aging modulators, Sirt1 and Tert, are also downregulated with age and they are targeted by miR-195. These miRNAs that target the aging pathways in muscle tissues could be explored as therapeutic targets against muscle aging or aging-related muscle diseases by manipulating their expression.

Text mining of the figure suggests these Homo sapiens genes: SIRT1, TERT, MIR675
